Pathway figure: Hepatic glucose metabolism
Paper: Fructose: It’s “Alcohol Without the Buzz”. Robert H. Lustig. Adv Nutr. 2013 Mar;4(2):226-235. PMC3649103, F1
Candidate Homo sapiens genes, from OCR of the figure and alias matching: FOXO1, IRS1, FAS, APOB, TG

Caption: Hepatic glucose metabolism. Of an ingested glucose load, 20% is metabolized by the liver. Under the action of insulin, glycogen synthase is increased, and the majority of the glucose load is stored as glycogen. Although insulin activation of sterol response element binding protein 1c (SREBP-1c) activates the lipogenic pathway, there is little citrate formed to act as a substrate for lipogenesis. In addition, insulin action on the liver phosphorylates forkhead protein O1 (FoxO1), excluding it from the nucleus, and suppressing the enzymes involved in gluconeogenesis (GNG). ACC, acetyl CoA carboxylase; ACL, ATP citrate lyase; ACSS2, acyl-CoA synthetase short-chain family member 2; ApoB, apolipoprotein B; ChREBP, carbohydrate response element binding protein; CPT-1, carnitine palmitoyl transferase 1; FAS, fatty acid synthase; Glut2, glucose transporter 2; Glut4, glucose transporter 4; Glut 5, glucose transporter 5; GSK, glycogen synthase kinase; IRS-1, insulin receptor substrate 1; MTP, microsomal transfer protein; PFK, phosphofructokinase; PI3K, phosphatidylinositol 3-kinase; SREBP-1c, sterol regulatory element binding protein 1c. Reproduced from () with permission.
